pirinixic acid
Macaca fascicularis, Comparative Toxicogenomics Database, MeSH C006253

Pirinixic acid results in increased expression of protein:
- APOA1, FGB (PMID 9869165)

Pirinixic acid results in increased activity of protein:
- PPARA (PMID 9869165)
